MNXR194709: reaction in the MetaNetX namespace

Reaction: L-cysteinyl-[NO transferase protein] (MNXM1135077) + N(omega)-hydroxy-L-arginine (MNXM1371096) + O2 (MNXM735438) = S-nitroso-L-cysteinyl-[NO transferase protein] (MNXM1135078) + L-citrulline (MNXM732471) + H2O (WATER)
Not balanced or not checked.

The same reaction in each source database:
- Rhea 67140: L-cysteinyl-[NO transferase protein] + N(omega)-hydroxy-L-arginine + O2 = S-nitroso-L-cysteinyl-[NO transferase protein] + L-citrulline + H2O + H(+)
